Caption: Proposed metabolic pathway affected by AA and the protective effects of NEB. AAs increase the production of ROS, which leads the cell to fight oxidative stress (1) through glutathione and its precursors (glutamate and glutamine) and (2) by promoting glycosylation that protects proteins against free radicals. AAs decrease the expression of eNOS and the bioavailability of NO. AAs affect the Krebs cycle and citrulline–arginine (cit–arg) cycle, with decreased arginine production and increased aspartate. NEB decreases ROS (1) by the scavenger effect and (2) by activating eNOS following its binding to the β3 adrenergic receptor (AR) and inhibiting ADMA, which leads to an increase in the bioavailability of NO. ↑ = increase; ↓ = decrease; ⊥ = inhibition; → = activation.
Paper: Protective Effect of Nebivolol against Oxidative Stress Induced by Aristolochic Acids in Endothelial Cells. Marie-Hélène Antoine, et al. Toxins (Basel). 2022 Feb;14(2):132. PMC8876861, F6
Pathway figure: Protective Effect of Nebivolol against Oxidative Stress Induced by Aristolochic Acids in Endothelial Cells
